Feist2014 - Geobacter metallireducens GS-15 metabolism (BioModels MODEL2204190002): Lipopolysaccharide Biosynthesis / Recycling
Organism: Geobacter metallireducens
60 reactions and 38 genes.

1. UDP-galacturonate 4-epimerase, EC 5.1.3.6
   Nicotinamide adenine dinucleotide + UDPgalacturonate <-> 2 H+ + Nicotinamide adenine dinucleotide - reduced + UDP-D-glucuronate  (cytosol)
   Genes: Gmet_2330

2. UDP-glucuronate C-4'' decarboxylase, EC 1.1.1.305
   Nicotinamide adenine dinucleotide + UDP-D-glucuronate -> CO2 + Nicotinamide adenine dinucleotide - reduced + UDP-4-keto-pyranose  (cytosol)
   Genes: Gmet_0883

3. UDP-4''-ketopentose:UDP-4-amino-4-deoxy-L-arabinose aminotransferase, EC 2.6.1.87
   L-Glutamate + UDP-4-keto-pyranose <-> 2-Oxoglutarate + uridine 5''-diphospho-{beta}-4-deoxy-4-amino-L-arabinose  (cytosol)
   Genes: Gmet_0886

4. UDP-2-acetamido-2-deoxy-alpha-D-ribo-hexopyranos-3-ulose 3-aminotransferase
   L-Glutamate + UDP-2-acetamido-2-deoxy-alpha-D-ribo-hexopyranos-3-ulose <-> 2-Oxoglutarate + UDP-2-N-acetylglucose-2,3-diamine  (cytosol)
   Genes: Gmet_2351

5. UDP-2-N-acetylglucose-2,3-diamine acyltransferase
   (R)-3-Hydroxytetradecanoyl-[acyl-carrier protein] + UDP-2-N-acetylglucose-2,3-diamine <-> acyl carrier protein + H+ + UDP-3-N-(3-hydroxytetradecanoyl)-2-N-acetylglucosediamine  (cytosol)
   Genes: Gmet_2353 or Gmet_2567

6. UDP-N-acetylglucosamine acyltransferase, EC 2.3.1.129
   (R)-3-Hydroxytetradecanoyl-[acyl-carrier protein] + UDP-N-acetyl-D-glucosamine <-> acyl carrier protein + UDP-3-O-(3-hydroxytetradecanoyl)-N-acetylglucosamine  (cytosol)
   Genes: Gmet_2353 or Gmet_2567

7. UDP-3-O-acetylglucosamine deacetylase, EC 3.5.1.108
   H2O + UDP-3-O-(3-hydroxytetradecanoyl)-N-acetylglucosamine -> Acetate + UDP-3-O-(3-hydroxytetradecanoyl)-D-glucosamine  (cytosol)
   Genes: Gmet_2607

8. UDP-3-O-(3-hydroxymyristoyl)glucosamine acyltransferase, EC 2.3.1.191
   (R)-3-Hydroxytetradecanoyl-[acyl-carrier protein] + UDP-3-O-(3-hydroxytetradecanoyl)-D-glucosamine -> acyl carrier protein + H+ + UDP-2,3-bis(3-hydroxytetradecanoyl)glucosamine  (cytosol)
   Genes: Gmet_2355

9. Lipid A disaccaride synthase, EC 2.4.1.182
   2,3-Bis(3-hydroxytetradecanoyl)-beta-D-glucosaminyl 1-phosphate + UDP-2,3-bis(3-hydroxytetradecanoyl)glucosamine -> H+ + Lipid A Disaccharide + UDP  (cytosol)
   Genes: Gmet_2350

10. Tetraacyldisaccharide 4'kinase, EC 2.7.1.130
   ATP + Lipid A Disaccharide -> ADP + H+ + 2,3,2'3'-Tetrakis(beta-hydroxymyristoyl)-D-glucosaminyl-1,6-beta-D-glucosamine 1,4'-bisphosphate  (cytosol)
   Genes: Gmet_2347

11. 3-deoxy-D-manno-octulosonic acid transferase, EC 2.4.99.12
   CMP-3-deoxy-D-manno-octulosonate + 2,3,2'3'-Tetrakis(beta-hydroxymyristoyl)-D-glucosaminyl-1,6-beta-D-glucosamine 1,4'-bisphosphate -> CMP + H+ + KDO-lipid IV(A)  (cytosol)
   Genes: Gmet_2348

12. 3-deoxy-D-manno-octulosonic acid transferase, EC 2.4.99.13
   CMP-3-deoxy-D-manno-octulosonate + KDO-lipid IV(A) -> CMP + H+ + KDO(2)-lipid IV(A)  (cytosol)
   Genes: Gmet_2348

13. Endotoxin Synthesis (lauroyl transferase), EC 2.3.1.241
   Dodecanoyl-ACP (n-C12:0ACP) + KDO(2)-lipid IV(A) -> acyl carrier protein + KDO(2)-lipid IV(A) with laurate  (cytosol)
   Genes: Gmet_0091

14. Endotoxin Synthesis (myristoyl transferase), EC 2.3.1.243
   KDO(2)-lipid IV(A) with laurate + Myristoyl-ACP (n-C14:0ACP) -> acyl carrier protein + KDO(2)-lipid (A)  (cytosol)

15. heptosyltransferase I (LPS core synthesis), EC 2.4
   ADP-L-glycero-D-manno-heptose + KDO(2)-lipid (A) -> ADP + H+ + heptosyl-kdo2-lipidA  (cytosol)
   Genes: Gmet_2331

16. heptosyltransferase II (LPS core synthesis), EC 2
   ADP-L-glycero-D-manno-heptose + heptosyl-kdo2-lipidA -> ADP + H+ + heptosyl-heptosyl-kdo2-lipidA  (cytosol)
   Genes: Gmet_2345

17. glucosyltransferase (LPS core synthesis) (glucosyl-(1->4Hep1)-heptosyl-(1->3)-heptosyl-(1->5)-kdo2-lipidA)
   heptosyl-heptosyl-kdo2-lipidA + UDPglucose -> glucosyl-heptosyl-heptosyl-kdo2-lipidA + H+ + UDP  (cytosol)
   Genes: Gmet_2344

18. heptosyltransferase (LPS core synthesis) (heptosyl-(1->3Hep2)-glucosyl-(1->4Hep1)-heptosyl-(1->3)-heptosyl-(1->5)-kdo2-lipidA)
   ADP-L-glycero-D-manno-heptose + glucosyl-heptosyl-heptosyl-kdo2-lipidA -> ADP + H+ + heptosyl-glucosyl-heptosyl-heptosyl-kdo2-lipidA  (cytosol)
   Genes: Gmet_2341

19. Geobacter metallireucens modelified lipid A transport via ABC system (periplasm)
   ATP [cytosol] + H2O [cytosol] + heptosyl-glucosyl-heptosyl-heptosyl-kdo2-lipidA [cytosol] -> ADP [cytosol] + H+ [cytosol] + Phosphate [cytosol] + heptosyl-glucosyl-heptosyl-heptosyl-kdo2-lipidA [periplasm]
   Genes: Gmet_2349

20. 4-amino-4-deoxy-L-arabinotransferase (LPS lipid A modification, periplasmic face of membrane))
   heptosyl-glucosyl-heptosyl-heptosyl-kdo2-lipidA + undecaprenyl phosphate-4-amino-4-deoxy-L-arabinose -> 4-Amino-4-deoxy-L-arabinose modified core oligosaccharide lipid A (G. metallireducens, variant 1) + Undecaprenyl phosphate  (periplasm)
   Genes: Gmet_0887

21. G. metallireducens core lipid A transport via ABC system (periplasm to extracellular)
   ATP [cytosol] + H2O [cytosol] + 4-Amino-4-deoxy-L-arabinose modified core oligosaccharide lipid A (G. metallireducens, variant 1) [periplasm] -> ADP [cytosol] + H+ [cytosol] + Phosphate [cytosol] + 4-Amino-4-deoxy-L-arabinose modified core oligosaccharide lipid A (G. metallireducens, variant 1) [extra-organism]
   Genes: Gmet_1281 and Gmet_1282 and Gmet_1280 and Gmet_2474 and Gmet_2299 and Gmet_1249 and Gmet_1248

22. Geobacter metallireducens Lipid A (variant 1) 3-O-deacetylase (n-C14:0) (extracellular membrane)
   4-Amino-4-deoxy-L-arabinose modified core oligosaccharide lipid A (G. metallireducens, variant 1) + H2O -> 3-hydroxy tetradecanoate (n-C14:0) + 4-Amino-4-deoxy-L-arabinose modified core oligosaccharide lipid B (G. metallireducens, variant 1) + H+  (extra-organism)
   Genes: Gmet_1704

23. undecaprenyl phosphate transport (cytoplasm to periplasm)
   Undecaprenyl phosphate [periplasm] -> Undecaprenyl phosphate [cytosol]

24. undecaprenyl phosphate-L-Ara4FN transferase
   Undecaprenyl phosphate + uridine 5''-diphospho-{beta}-4-deoxy-4-formamido-L-arabinose -> undecaprenyl phosphate-4-amino-4-formyl-L-arabinose + UDP  (cytosol)
   Genes: Gmet_0885

25. undecaprenyl phosphate-L-Ara4FN formylase
   H2O + undecaprenyl phosphate-4-amino-4-formyl-L-arabinose -> Formate + undecaprenyl phosphate-4-amino-4-deoxy-L-arabinose  (cytosol)
   Genes: Gmet_0882

26. transport (cytoplasm to periplasm)
   undecaprenyl phosphate-4-amino-4-deoxy-L-arabinose [cytosol] -> undecaprenyl phosphate-4-amino-4-deoxy-L-arabinose [periplasm]

27. 4-amino-4-deoxy-L-arabinotransferase (LPS lipid A modification, periplasmic face of membrane))
   heptosyl-glucosyl-heptosyl-heptosyl-kdo2-lipidA (glucosediamine) + undecaprenyl phosphate-4-amino-4-deoxy-L-arabinose -> 4-Amino-4-deoxy-L-arabinose modified core oligosaccharide lipid A (G. metallireducens, variant 2) + Undecaprenyl phosphate  (periplasm)
   Genes: Gmet_0887

28. G. metallireducens core lipid A transport via ABC system (periplasm to extracellular)
   ATP [cytosol] + H2O [cytosol] + 4-Amino-4-deoxy-L-arabinose modified core oligosaccharide lipid A (G. metallireducens, variant 2) [periplasm] -> ADP [cytosol] + H+ [cytosol] + Phosphate [cytosol] + 4-Amino-4-deoxy-L-arabinose modified core oligosaccharide lipid A (G. metallireducens, variant 2) [extra-organism]
   Genes: Gmet_1281 and Gmet_1282 and Gmet_1280 and Gmet_2474 and Gmet_2299 and Gmet_1249 and Gmet_1248

29. lipid A transport via ABC system (periplasm)
   ATP [cytosol] + H2O [cytosol] + KDO(2)-lipid (A) [cytosol] -> ADP [cytosol] + H+ [cytosol] + Phosphate [cytosol] + KDO(2)-lipid (A) [periplasm]
   Genes: Gmet_2349

30. lipid A transport via ABC system (periplasm to extracellular)
   ATP [cytosol] + H2O [cytosol] + KDO(2)-lipid (A) [periplasm] -> ADP [cytosol] + H+ [cytosol] + Phosphate [cytosol] + KDO(2)-lipid (A) [extra-organism]
   Genes: Gmet_1281 and Gmet_1282 and Gmet_1280 and Gmet_2474 and Gmet_2299 and Gmet_1249 and Gmet_1248

31. Lipid A 3-O-deacetylase (n-C14:0) (extracellular membrane)
   H2O + KDO(2)-lipid (A) -> 3-hydroxy tetradecanoate (n-C14:0) + H+ + KDO(2)-lipid (B)  (extra-organism)
   Genes: Gmet_1704

32. KDO(2)-lipid IV A transport via ABC system (periplasm)
   ATP [cytosol] + H2O [cytosol] + KDO(2)-lipid IV(A) [cytosol] -> ADP [cytosol] + H+ [cytosol] + Phosphate [cytosol] + KDO(2)-lipid IV(A) [periplasm]
   Genes: Gmet_2349

33. KDO(2)-lipid IV A transport via ABC system (periplasm to extracellular)
   ATP [cytosol] + H2O [cytosol] + KDO(2)-lipid IV(A) [periplasm] -> ADP [cytosol] + H+ [cytosol] + Phosphate [cytosol] + KDO(2)-lipid IV(A) [extra-organism]
   Genes: Gmet_1281 and Gmet_1282 and Gmet_1280 and Gmet_2474 and Gmet_2299 and Gmet_1249 and Gmet_1248

34. KDO(2)-Lipid IV(A) 3-O-deacetylase (n-C14:0) (extracellular membrane)
   H2O + KDO(2)-lipid IV(A) -> 3-hydroxy tetradecanoate (n-C14:0) + H+ + KDO(2)-lipid IV(B)  (extra-organism)
   Genes: Gmet_1704

35. UDP-sugar hydrolase, EC 3.6.1.54
   H2O + UDP-2,3-bis(3-hydroxytetradecanoyl)glucosamine -> 2 H+ + 2,3-Bis(3-hydroxytetradecanoyl)-beta-D-glucosaminyl 1-phosphate + UMP  (cytosol)
   Genes: Gmet_2776

36. UDP-3-N-2-N-acetylglucosediamine deacetylase
   H2O + UDP-3-N-(3-hydroxytetradecanoyl)-2-N-acetylglucosediamine -> Acetate + UDP-3-N-(3-hydroxytetradecanoyl)-glucose-2,3-diamine  (cytosol)
   Genes: Gmet_2607

37. UDP-3-N-(3-hydroxymyristoyl)glucosediamine 2-N-acyltransferase
   (R)-3-Hydroxytetradecanoyl-[acyl-carrier protein] + UDP-3-N-(3-hydroxytetradecanoyl)-glucose-2,3-diamine -> acyl carrier protein + H+ + UDP-2,3-bis(3-hydroxytetradecanoyl)glucosediamine  (cytosol)
   Genes: Gmet_2355

38. Lipid A disaccaride synthase (glucosediaminyl), EC 2.4.1.182
   2,3-Bis(3-hydroxytetradecanoyl)-beta-D-glucosediamine 1-phosphate + UDP-2,3-bis(3-hydroxytetradecanoyl)glucosediamine -> H+ + Lipid A Disaccharide (glucosediaminyl) + UDP  (cytosol)
   Genes: Gmet_2350

39. Tetraacyldisaccharide 4'kinase (glucosediaminyl), EC 2.7.1.130
   ATP + Lipid A Disaccharide (glucosediaminyl) -> ADP + H+ + 2,3,2'3'-Tetrakis(beta-hydroxymyristoyl)-D-glucosaminyl-1,6-beta-D-glucosediaminyl 1,4'-bisphosphate  (cytosol)
   Genes: Gmet_2347

40. 3-deoxy-D-manno-octulosonic acid transferase (glucosediaminyl)
   CMP-3-deoxy-D-manno-octulosonate + 2,3,2'3'-Tetrakis(beta-hydroxymyristoyl)-D-glucosaminyl-1,6-beta-D-glucosediaminyl 1,4'-bisphosphate -> CMP + H+ + KDO-lipid IV(A) (glucosediaminyl)  (cytosol)
   Genes: Gmet_2348

41. 3-deoxy-D-manno-octulosonic acid transferase (glucosediaminyl)
   CMP-3-deoxy-D-manno-octulosonate + KDO-lipid IV(A) (glucosediaminyl) -> CMP + H+ + KDO(2)-lipid IV(A) (glucosediaminyl)  (cytosol)
   Genes: Gmet_2348

42. Endotoxin Synthesis (lauroyl transferase) (glucosediaminyl)
   Dodecanoyl-ACP (n-C12:0ACP) + KDO(2)-lipid IV(A) (glucosediaminyl) -> acyl carrier protein + KDO(2)-lipid IV(A) with laurate (glucosediaminyl)  (cytosol)
   Genes: Gmet_0091

43. Endotoxin Synthesis (myristoyl transferase) (glucosediaminyl)
   KDO(2)-lipid IV(A) with laurate (glucosediaminyl) + Myristoyl-ACP (n-C14:0ACP) -> acyl carrier protein + KDO(2)-lipid (A) (glucosediaminyl)  (cytosol)

44. heptosyltransferase I (LPS core synthesis) (glucosediaminyl)
   ADP-L-glycero-D-manno-heptose + KDO(2)-lipid (A) (glucosediaminyl) -> ADP + H+ + heptosyl-kdo2-lipidA (glucosediaminyl)  (cytosol)
   Genes: Gmet_2331

45. heptosyltransferase II (LPS core synthesis) (glucosediaminyl)
   ADP-L-glycero-D-manno-heptose + heptosyl-kdo2-lipidA (glucosediaminyl) -> ADP + H+ + heptosyl-heptosyl-kdo2-lipidA (glucosediaminyl)  (cytosol)
   Genes: Gmet_2345

46. glucosyltransferase (LPS core synthesis) (glucosediamine) (glucosyl-(1->4Hep1)-heptosyl-(1->3)-heptosyl-(1->5)-kdo2-lipidA)
   heptosyl-heptosyl-kdo2-lipidA (glucosediaminyl) + UDPglucose -> glucosyl-heptosyl-heptosyl-kdo2-lipidA (glucosediamine) + H+ + UDP  (cytosol)
   Genes: Gmet_2344

47. heptosyltransferase (LPS core synthesis) (glucosediamine) (heptosyl-(1->3Hep2)-glucosyl-(1->4Hep1)-heptosyl-(1->3)-heptosyl-(1->5)-kdo2-lipidA)
   ADP-L-glycero-D-manno-heptose + glucosyl-heptosyl-heptosyl-kdo2-lipidA (glucosediamine) -> ADP + H+ + heptosyl-glucosyl-heptosyl-heptosyl-kdo2-lipidA (glucosediamine)  (cytosol)
   Genes: Gmet_2341

48. Geobacter metallireucens modelified lipid A transport via ABC system (periplasm)
   ATP [cytosol] + H2O [cytosol] + heptosyl-glucosyl-heptosyl-heptosyl-kdo2-lipidA (glucosediamine) [cytosol] -> ADP [cytosol] + H+ [cytosol] + Phosphate [cytosol] + heptosyl-glucosyl-heptosyl-heptosyl-kdo2-lipidA (glucosediamine) [periplasm]
   Genes: Gmet_2349

49. UDP-N-2,N-3-di-(3-hydroxyacyl)glucosediamine pyrophosphatase
   H2O + UDP-2,3-bis(3-hydroxytetradecanoyl)glucosediamine -> 2 H+ + 2,3-Bis(3-hydroxytetradecanoyl)-beta-D-glucosediamine 1-phosphate + UMP  (cytosol)
   Genes: Gmet_2776

50. UDP-L-Ara4N formyltransferase, EC 2.1.2.13
   10-Formyltetrahydrofolate + uridine 5''-diphospho-{beta}-4-deoxy-4-amino-L-arabinose -> H+ + 5,6,7,8-Tetrahydrofolate + uridine 5''-diphospho-{beta}-4-deoxy-4-formamido-L-arabinose  (cytosol)
   Genes: Gmet_0884

51. UDP-D-glucuronate decarboxylase, EC 4.1.1.35
   H+ + UDP-D-glucuronate -> CO2 + UDP-D-xylose  (cytosol)
   Genes: Gmet_1431

52. 3-deoxy -D-manno-octulosonic -acid 8-phosphate synthase, EC 4.1.2.16
   D-Arabinose 5-phosphate + H2O + Phosphoenolpyruvate -> 3-Deoxy-D-manno-octulosonate 8-phosphate + Phosphate  (cytosol)
   Genes: Gmet_1277

53. 3-deoxy-manno-octulosonate-8-phosphatase, EC 3.1.3.45
   H2O + 3-Deoxy-D-manno-octulosonate 8-phosphate -> 3-Deoxy-D-manno-2-octulosonate + Phosphate  (cytosol)
   Genes: Gmet_1279

54. 3-deoxy-manno-octulosonate cytidylyltransferase, EC 2.7.7.38
   CTP + 3-Deoxy-D-manno-2-octulosonate -> CMP-3-deoxy-D-manno-octulosonate + Diphosphate  (cytosol)
   Genes: Gmet_1275

55. sedoheptulose 7-phosphate isomerase (reversible)
   Sedoheptulose 7-phosphate <-> D-Glycero-D-manno-heptose 7-phosphate  (cytosol)
   Genes: Gmet_0920

56. D-glycero-D-manno-heptose 7-phosphate kinase
   ATP + D-Glycero-D-manno-heptose 7-phosphate -> ADP + D-Glycero-D-manno-heptose 1,7-bisphosphate + H+  (cytosol)
   Genes: Gmet_0922

57. D-glycero-D-manno-heptose 1,7-bisphosphate phosphatase
   D-Glycero-D-manno-heptose 1,7-bisphosphate + H2O -> D-Glycero-D-manno-heptose 1-phosphate + Phosphate  (cytosol)
   Genes: Gmet_0923

58. D-glycero-D-manno-hepose 1-phosphate adenyltransferase, EC 2.7.7.70
   ATP + D-Glycero-D-manno-heptose 1-phosphate + H+ -> ADP-D-glycero-D-manno-heptose + Diphosphate  (cytosol)
   Genes: Gmet_0922

59. ADP-D-glycero-D-manno-heptose epimerase, EC 5.1.3.20
   ADP-D-glycero-D-manno-heptose -> ADP-L-glycero-D-manno-heptose  (cytosol)

60. UDP-N-acetylglucosamine 3-dehydrogenase, NAD-dependent
   Nicotinamide adenine dinucleotide + UDP-N-acetyl-D-glucosamine <-> H+ + Nicotinamide adenine dinucleotide - reduced + UDP-2-acetamido-2-deoxy-alpha-D-ribo-hexopyranos-3-ulose  (cytosol)
   Genes: Gmet_2352